MNXR193192: reaction in the MetaNetX namespace

Reaction: a [hydroxymethylbilane synthase] ES3 intermediate (MNXM1134437) + porphobilinogen (MNXM554) = a [hydroxymethylbilane synthase] ES4 intermediate (MNXM1134438) + NH4(+) (MNXM729302)
Mass and charge balanced.
Compounds:
- a [hydroxymethylbilane synthase] ES3 intermediate (MNXM1134437; metacycM:Hydroxymethylbilane-Synthase-ES3), C53H50N6O21S*2, charge -10, SMILES [*]N[C@@H](CSCC1=C(CC(=O)[O-])C(CCC(=O)[O-])=C(CC2=C(CC(=O)[O-])C(CCC(=O)[O-])=C(CC3=C(CC(=O)[O-])C(CCC(=O)[O-])=C(CC4=C(CC(=O)[O-])C(CCC(=O)[O-])=C(CC5=C(CC(=O)[O-])C(CCC(=O)[O-])=CN5)N4)N3)N2)N1)C([*])=O
- porphobilinogen (MNXM554; chebi:58126), C10H13N2O4, charge -1, SMILES [NH3+]CC1=C(CC(=O)[O-])C(CCC(=O)[O-])=CN1
- a [hydroxymethylbilane synthase] ES4 intermediate (MNXM1134438; metacycM:Hydroxymethylbilane-Synthase-ES4), C63H59N7O25S*2, charge -12, SMILES [*]N[C@@H](CSCC1=C(CC(=O)[O-])C(CCC(=O)[O-])=C(CC2=C(CC(=O)[O-])C(CCC(=O)[O-])=C(CC3=C(CC(=O)[O-])C(CCC(=O)[O-])=C(CC4=C(CC(=O)[O-])C(CCC(=O)[O-])=C(CC5=C(CC(=O)[O-])C(CCC(=O)[O-])=C(CC6=C(CC(=O)[O-])C(CCC(=O)[O-])=CN6)N5)N4)N3)N2)N1)C([*])=O
- NH4(+) (MNXM729302; chebi:28938), H4N, charge 1, SMILES [H][N+]([H])([H])[H]

The same reaction in each source database:
- MetaCyc RXN-21524: a [hydroxymethylbilane synthase] ES3 intermediate + porphobilinogen => a [hydroxymethylbilane synthase] ES4 intermediate + ammonium
